PPP1R3G (Homo sapiens): relations recorded in Comparative Toxicogenomics Database

PPP1R3G is affected by Lactic Acid [PMID 30851411]; S-(1,2-dichlorovinyl)-L-cysteine [PMID 35811015]; benzo[a]pyrene [PMID 27901495]; bisphenol A [PMID 31601247]; caffeine [PMID 35688186]; dioxygen [PMID 26516004]; iron dichloride [PMID 35984750]; lipopolysaccharide [PMID 27339419, 35811015]; sunitinib [PMID 31533062]; urethane [PMID 28818685]; valproic acid [PMID 29154799].